MNXR163898: reaction in the MetaNetX namespace

Reaction: a [reduced DsbD protein] [side 1] + an [oxidized DsbC protein] [side 2] = an [oxidized DsbD protein] [side 1] + a [reduced DsbC protein] [side 2]
Mass and charge balanced. Transport between compartments.
Compounds:
- a [reduced DsbD protein] (MNXM1089861; metacycM:a-reduced-DsbD-protein), C10H14N4O4S2*4, charge 0, SMILES [*]N[C@@H](CS)C(=O)N[C@@H]([*])C(=O)N[C@@H]([*])C(=O)N[C@@H](CS)C([*])=O
- an [oxidized DsbC protein] (MNXM1134921; metacycM:an-oxidized-DsbC-protein), C10H12N4O4S2*4, charge 0, SMILES [*]N[C@H]1CSSC[C@@H](C([*])=O)NC(=O)[C@H]([*])NC(=O)[C@H]([*])NC1=O
- an [oxidized DsbD protein] (MNXM1089865; metacycM:an-oxidized-DsbD-protein), C10H12N4O4S2*4, charge 0, SMILES [*]N[C@H]1CSSC[C@@H](C([*])=O)NC(=O)[C@H]([*])NC(=O)[C@H]([*])NC1=O
- a [reduced DsbC protein] (MNXM1134911; metacycM:a-reduced-DsbC-protein), C10H14N4O4S2*4, charge 0, SMILES [*]N[C@@H](CS)C(=O)N[C@@H]([*])C(=O)N[C@@H]([*])C(=O)N[C@@H](CS)C([*])=O

The same reaction in each source database:
- MetaCyc DSBDC-RXN: a [reduced DsbD protein] [CCO-MEMBRANE] + an [oxidized DsbC protein] [outside] => an [oxidized DsbD protein] [CCO-MEMBRANE] + a [reduced DsbC protein] [outside]
